# 5,10-dihydrophenazine-1-carboxylate 9-dimethylallyltransferase
EC 2.5.1.121
Class: Transferases > Transferring alkyl or aryl groups, other than methyl groups > Transferring alkyl or aryl groups, other than methyl groups (only sub-subclass identified to date)
Systematic name: prenyl-diphosphate:5,10-dihydrophenazine-1-carboxylate 9-prenyltransferase
Also called: PpzP; dihydrophenazine-1-carboxylate dimethylallyltransferase; 5,10-dihydrophenazine 1-carboxylate dimethylallyltransferase; dimethylallyl diphosphate:5,10-dihydrophenazine-1-carboxylate 9-dimethylallyltransferase

Reaction
- prenyl diphosphate + 5,10-dihydrophenazine-1-carboxylate = diphosphate + 9-prenyl-5,10-dihydrophenazine-1-carboxylate

Reactions in KEGG
- Dimethylallyl diphosphate + 5,10-Dihydrophenazine-1-carboxylate <=> Diphosphate + 9-(Dimethylallyl)-5,10-dihydrophenazine-1-carboxylate (R10966)

Substrates
- prenyl diphosphate; 5,10-dihydrophenazine-1-carboxylate

Products
- diphosphate; 9-prenyl-5,10-dihydrophenazine-1-carboxylate

Pathways
- Phenazine biosynthesis (map00405)
- Biosynthesis of secondary metabolites (map01110)

Comment
- The enzyme is involved in the biosynthesis of prenylated phenazines by the bacterium Streptomyces anulatus. It is specific for both prenyl diphosphate and 5,10-dihydrophenazine-1-carboxylate.

Orthologs
- 5,10-dihydrophenazine-1-carboxylate 9-dimethylallyltransferase (ppzP, K21338)

History
- EC 2.5.1.121 created 2014

References
- Saleh O et al. Aromatic prenylation in phenazine biosynthesis: dihydrophenazine-1-carboxylate dimethylallyltransferase from Streptomyces anulatus. J Biol Chem 284:14439-47 (2009) PMID:19339241
